BCL3 (Homo sapiens): relations recorded in Comparative Toxicogenomics Database
This database curates links between chemicals and genes. Its gene-to-gene pairs are inferred by rule, often only because both genes are linked to the same chemical, so the cited papers may not show a direct effect.

BCL3 controls expression of CCND1.
BCL3 has its expression controlled by MIR2909 [PMID 23562784]; TNF [PMID 30096344].
BCL3 is affected by (-)-epigallocatechin 3-gallate [PMID 22079256]; 17beta-estradiol [PMID 23373633, 31614463, 32145629]; 2,3,7,8-tetrachlorodibenzodioxine [PMID 12377990, 18684927, 20106945, 21632981, 22903824, 24058054 and 1 more]; Arsenic Trioxide [PMID 20471514]; CGP 52608 [PMID 28238834]; Enterolactone [PMID 19167446]; FREE Fe [PMID 20368581]; Iron [PMID 20368581]; N(alpha)-methyl-L-tryptophan [PMID 22595364, 31054353]; Resveratrol [PMID 19167446, 23452621]; S-(1,2-dichlorovinyl)-L-cysteine [PMID 33725128, 35811015]; Selenium [PMID 19244175]; Zinc deficiency [PMID 18593933]; afimoxifene [PMID 21233418]; all-trans-retinoic acid [PMID 17045167]; aristolochic acid A [PMID 33212167]; benzene-1,2,4-triol [PMID 24530881]; benzo[a]pyrene [PMID 20106945, 22316170]; benzo[a]pyrene diol epoxide I [PMID 20018196, 20382639]; bortezomib [PMID 20471514, 20977926]; butan-1-ol [PMID 29432896]; butanal [PMID 26079696]; caffeine [PMID 35688186]; chloroacetaldehyde [PMID 25596134]; cisplatin [PMID 24880025, 25596134].
BCL3 is affected by clodronic acid [PMID 25596134]; copper(II) sulfate [PMID 19549813]; cordycepin [PMID 32714076]; coumestrol [PMID 19167446]; crocidolite asbestos [PMID 17331233]; curcumin [PMID 23452621]; cyclosporin A [PMID 25596134]; dexamethasone [PMID 20032058, 25047013]; diazinon [PMID 22964155]; dibenz[a,h]anthracene [PMID 16269432]; dicrotophos [PMID 28302478]; dioxygen [PMID 23452621, 25596134]; doxorubicin [PMID 29803840]; estrogen [PMID 21233418]; fenofibrate [PMID 25596134]; formaldehyde [PMID 20655997]; genistein [PMID 23452621]; glycidyl methacrylate [PMID 36641056]; gold molecular entity [PMID 30096344]; hexadecanoic acid [PMID 28073184]; hydrogen peroxide [PMID 20044591, 32714076]; lead(0) [PMID 28903495]; leflunomide [PMID 28988120]; lipopolysaccharide [PMID 25613284, 25725100, 25890327, 35811015]; lithium chloride [PMID 23527032].
BCL3 is affected by methotrexate [PMID 24449571]; nickel atom [PMID 23195993, 24768652, 25583101]; niclosamide [PMID 36318118]; o-anisidine [PMID 28089782]; ozone [PMID 23033980, 35430440]; paracetamol [PMID 21420995, 29067470, 33387578]; picoxystrobin [PMID 33512557]; potassium chromate [PMID 22079256]; reactive oxygen species [PMID 25800948]; rotenone [PMID 28374803, 32178731, 33512557]; silicon dioxide [PMID 25895662]; silver molecular entity [PMID 30096344]; sodium arsenite [PMID 20420878, 23562784]; sulforaphane [PMID 31838189]; temozolomide [PMID 31758290]; tris(2-butoxyethyl) phosphate [PMID 29024780]; urethane [PMID 28818685]; valproic acid [PMID 29154799]; vorinostat [PMID 22083351].
BCL3 is in a complex with NFKB2; RORA.